Pathway figure: Alterations in the HSV-1-associated host antiviral signaling pathway in HGFs
Paper: Herpes simplex virus-induced upregulation of inflammatory cytokines in human gingival fibroblasts. Yu Zhang, et al. Virol J. 2024;21(NA). PMC11660554, F5
Automatic matches of the figure's words to Homo sapiens gene names (unchecked): MAVS, IRF7, CALR

Caption: Alterations in the HSV-1-associated host antiviral signaling pathway in HGFs. A The pathway modules were modified from the KEGG pathway maps according to map05168 (HSV-1 infection), and these modules were created through BioRender.com. The symbols in red font present the viral proteins of HSV-1. B The relative abundance changes of genes in the toll-like receptor signaling pathway. C The relative abundance changes of genes in the retinoic acid-inducible gene I-like receptor signaling pathway. D The relative abundance changes of genes in the antigen processing and presentation signaling pathway. E The relative abundance changes of genes in the IFNAR-JAK-STAT signaling pathway. The relative gene abundance was evaluated for significant elevation or depletion at different time points, post-infection (12, 24, 36, 48, and 72 h) vs. non-infected cells via the LDA score [log10] > 1 and the significant p-value < 0.05. The bar plots present the FPKM values averaged over the samples of DEGs with Z score normalization. *p < 0.05, **p < 0.01, ***p < 0.001
